Inhibition, Ether-a-go-go (ERG) voltage-gated potassium channel leads to Decreased, Sodium conductance 1
Key event relationship 597, AOP-Wiki
Upstream event: Inhibition, Ether-a-go-go (ERG) voltage-gated potassium channel
Downstream event: Decreased, Sodium conductance 1

Part of:
- Ether-a-go-go (ERG) voltage-gated potassium channel inhibition leading to reduced survival (AOP 95)